Organism: Mus musculus

Receptors in cell-cell communication lists:
1. Cd4 (T-cell surface glycoprotein CD4): listed by CellChatDB v2, LIANA mouse consensus, OmniPath ligrecextra; MHC-II signalling; cell-cell contact; KEGG: mmu04514; stimulation; PMID 11535811
2. Lag3 (Lymphocyte activation gene 3 protein): listed by LIANA mouse consensus

Ligand: H2-Aa
Protein name: H-2 class II histocompatibility antigen, A-B alpha chain